# mmu-miR-1264-5p

Organism: Mus musculus
Source: miRTarBase
Content: experimentally tested microRNA to target interactions; genes are those of the organism named

Weak evidence from HITS-CLIP, PMID 21258322 (3):
- B3glct (beta-3-glucosyltransferase)
- Cpne3 (copine III)
- Gm7616 (predicted gene 7616)

Weak evidence from HITS-CLIP, PMID 23142080 (1):
- Gdf3 (growth differentiation factor 3)
